Pathway figure: Proposed mechanisms of miR-146a in alleviating experimental autoimmune anterior uveitis (EAAU)
Paper: MicroRNA-146a Alleviates Experimental Autoimmune Anterior Uveitis in the Eyes of Lewis Rats. Yung-Ray Hsu, et al. Mediators Inflamm. 2017;2017:9601349. PMC5757132, F7
Automatic matches of the figure's words to Homo sapiens gene names (unchecked): STAT1, STAT4, TRAF6

Caption: Proposed mechanisms of miR-146a in alleviating experimental autoimmune anterior uveitis (EAAU). Possible explanations of the effects of miR-146a are illustrated. (1) Blockage of the toll-like receptor–NF-κB pathway, which reduces downstream secretion of proinflammatory cytokines. (2) Blockage of the TCR–NF-κB pathway, which decreases T cell activation. (3) Enhancement of regulatory T cells and inhibition of Th1 axis through STAT1/4. (4) Augmentation of Th17 with dampening of Th1 lineage. TLR = toll-like receptor; TCR = T cell receptor; IRAK = interleukin-1 receptor-associated kinase; TRAF = tumor necrosis factor receptor-associated factor; IKK = IκB kinase; STAT = signal transducers and activators of transcription.
